Possible Homo sapiens genes, matched automatically to the figure's text: ATM, ATR, BRCA2, BRCA1, RAD51

Caption: Pathway analysis under treatment conditions and resistance associated with induction of chemoresistance. Schematic diagram of chemoresistance signaling based on functional gene analysis and gene expression profiling observed in TNBC adapted cell lines.
Paper: Genome instability and pressure on non-homologous end joining drives chemotherapy resistance via a DNA repair crisis switch in triple negative breast cancer. Adrian P Wiegmans, et al. NAR Cancer. 2021 Jun;3(2):zcab022. PMC8210242, F4
Pathway figure: Genome instability and pressure on non-homologous end joining drives chemotherapy resistance via a DNA repair crisis switch in triple negative breast cancer
